Reaction: NADP+ + 7alpha-Hydroxy-5beta-cholestan-3-one <-> H+ + NADPH + 7alpha-Hydroxycholest-4-en-3-one (SABIO-RK)
Pathways: Metabolic pathways; Primary bile acid biosynthesis
KEGG Reaction: R04817
MetaNetX Reaction: MNXR148982
Rhea Reaction: 46642
MetaCyc Reaction: RXN-9840

Rattus norvegicus: Delta4-3-oxosteroid 5beta-reductase (EC 1.3.1.3).
  - H+ + 7alpha-Hydroxycholest-4-en-3-one + NADPH => NADP+ + 7alpha-Hydroxy-5beta-cholestan-3-one; rate law Michaelis-Menten; pH 7.4, 25 °C; kcat 0.01 s^-1, concentration(7alpha-Hydroxycholest-4-en-3-one) 6e-06 to 2.5e-05 M, concentration(NADPH) 0.0001 M, Km(7alpha-Hydroxycholest-4-en-3-one) 9.1e-06 M
  - NADPH + H+ + 7alpha-Hydroxycholest-4-en-3-one => NADP+ + 7alpha-Hydroxy-5beta-cholestan-3-one; rate law Michaelis-Menten; pH 7.4, 25 °C; concentration(7alpha-Hydroxycholest-4-en-3-one) 5e-05 M, concentration(NADPH) 0 to 0.0001 M, kcat 0.01 s^-1, Km(NADPH) 3e-06 M